C1b-C2b:*-*:C1b+C1b-C1b+C2b; C1b-C2b:*-*:C1b+C1c-C2b+C1c
KEGG reaction class RC00824 (atom-type changes at the reaction centre, the different atoms and the matched atoms)

Substrate-product pairs:
  N-Acylsphingosine / Dihydroceramide
  Sphingosine / Sphinganine

Reactions:
  Sphinganine + FAD <=> FADH2 + Sphingosine (R02979)
  Dihydroceramide + 2 Ferrocytochrome b5 + Oxygen + 2 H+ <=> N-Acylsphingosine + 2 Ferricytochrome b5 + 2 H2O (R06519)

Pathways:
  Sphingolipid metabolism (rn00600)
  Metabolic pathways (rn01100)

Orthologs:
  sphingolipid 4-desaturase/C4-monooxygenase [EC:1.14.19.17 1.14.18.5] (K04712)
